Relations of Homo sapiens ACSM1 in PathBank, through Pathway Commons
The pairs below are inferred automatically from reactions and complexes. Any citations are for those, not for the pair itself.

ACSM1 catalyses a step that follows the step catalysed by CS [PMID 3297476, 6824331, 9792662, 9809442, 9933076, 10434065 and 6 more]; GCAT [PMID 2263504, 3297476, 10434065, 10712613, 11470804]; SUCLG1 [PMID 3297476, 9765290, 9765291, 10434065, 10727444, 11470804 and 7 more]; SUCLG2 [PMID 3297476, 9765290, 9765291, 10434065, 10727444, 11470804 and 6 more].
ACSM1 catalyses a step that precedes the step catalysed by IVD.